LINC01346 (Homo sapiens): relations recorded in Comparative Toxicogenomics Database

LINC01346 is affected by 4,4'-sulfonyldiphenol [PMID 31601247].